MNXR203865: reaction in the MetaNetX namespace

Reaction: S-adenosyl-L-homocysteine + H(+) + Tacrolimus = S-adenosyl-L-methionine + 13-O-desmethyl tacrolimus, 13-DMT or M-I
Mass and charge balanced.
Compounds:
- S-adenosyl-L-homocysteine (MNXM1102167; chebi:57856), C14H20N6O5S, charge 0, SMILES NC1=NC=NC2=C1N=CN2[C@@H]1O[C@H](CSCC[C@H]([NH3+])C(=O)[O-])[C@@H](O)[C@H]1O
- H(+) (MNXM1; mnx:PROTON), H, charge 1, SMILES [H+]
- Tacrolimus (MNXM737804; hmdb:HMDB0015002), C44H69NO12, charge 0, SMILES C=CC[C@@H]1/C=C(/C)C[C@H](C)C[C@H](OC)[C@H]2O[C@@](O)(C(=O)C(=O)N3CCCC[C@H]3C(=O)O[C@H](/C(C)=C/[C@@H]3CC[C@@H](O)[C@H](OC)C3)[C@H](C)[C@@H](O)CC1=O)[C@H](C)C[C@@H]2OC
- S-adenosyl-L-methionine (MNXM1363767; chebi:59789), C15H23N6O5S, charge 1, SMILES C[S+](CC[C@H]([NH3+])C(=O)[O-])C[C@H]1O[C@@H](N2C=NC3=C2N=CN=C3N)[C@H](O)[C@@H]1O
- 13-O-desmethyl tacrolimus, 13-DMT or M-I (MNXM744403; biggM:13dmt), C43H67NO12, charge 0, SMILES C=CCC1C=C(C)CC(C)CC(OC)C(O)C2CC(C)C(O)(O2)C(=O)C(=O)N2CCCCC2C(=O)OC(/C(C)=C/C2CCC(O)C(OC)C2)C(C)C(O)CC1=O

The same reaction in each source database:
- VMH 13DMThr: S-Adenosyl-L-homocysteine + h + Tacrolimus => S-Adenosyl-L-methionine + 13-O-desmethyl tacrolimus, 13-DMT or M-I
